Diabetes pathways
Signed pathway graph from Reactome. Organism: Homo sapiens.

- Exocyst Complex is a complex of EXOC2, UniProt:Q8TAG9 EXOC6, EXOC7, EXOC5, EXOC4, EXOC8, EXOC3, EXOC1

Genes (8): EXOC1, EXOC2, EXOC3, EXOC4, EXOC5, EXOC6, EXOC7, EXOC8